Equation: (2E,6E)-farnesyl diphosphate + H2O = (+)-corvol ether B + diphosphate
Left side:
- (2E,6E)-farnesyl diphosphate [2-trans,6-trans-farnesyl diphosphate(3−)]: CHEBI:175763; formula C15H25O7P2, charge -3; SMILES CC(C)=CCC/C(C)=C/CC/C(C)=C/COP(=O)([O-])OP(=O)([O-])[O-]
- H2O [water]: CHEBI:15377; formula H2O, charge 0; SMILES O
Right side:
- (+)-corvol ether B: CHEBI:137536; formula C15H26O, charge 0; SMILES CC(C)[C@@H]1O[C@]2(C)CC[C@@H]3[C@@H](C)CC[C@@]31C2
- diphosphate [diphosphate(3−)]: CHEBI:33019; formula HO7P2, charge -3; SMILES O=P([O-])([O-])OP(=O)([O-])O
Reaction SMILES (left to right): CC(C)=CCC/C(C)=C/CC/C(C)=C/COP(=O)([O-])OP(=O)([O-])[O-].[H]O[H]>>[H][C@@]1(C(C)C)O[C@]2(C)CC[C@]3([H])[C@@H](C)CC[C@]13C2.O=P([O-])([O-])OP(=O)([O-])O
Status: approved, chemically balanced.

Enzymes curated in Swiss-Prot (6 proteins, 5 organisms):
- Kitasatospora setae (strain ATCC 33774 / DSM 43861 / JCM 3304 / KCC A-0304 / NBRC 14216 / KM-6054) (Streptomyces setae): KSE_12950 (E4N7E5; experimental; PMID:25809275, PMID:27666571)
- Metarhizium acridum (strain CQMa 102): MAC_05714 (E9E766; physiological direction left-to-right; experimental; PMID:31239482)
- Metarhizium brunneum (strain ARSEF 3297): MBR_10393 (A0A0B4FWC3; physiological direction left-to-right; experimental; PMID:31239482); MBR_09977 (A0A0B4G3Q7; physiological direction left-to-right; experimental; PMID:31239482)
- Metarhizium guizhouense (strain ARSEF 977): MGU_11447 (A0A0B4GN88; physiological direction left-to-right; experimental; PMID:31239482)
- Metarhizium majus (strain ARSEF 297): MAJ_08936 (A0A0B4IF96; physiological direction left-to-right; experimental; PMID:31239482)

Literature: PMID:25809275, PMID:27666571

Enzyme classification: EC 4.2.3.163, (+)-corvol ether B synthase
Cross-references: MetaCyc RXN-18790; KEGG R11828
Rhea entry RHEA:53644.
